# Ki16425
Type: synthetic organic

Targets:
1. GPR87 [GPR87] (antagonist; human; PMID 17905198)
2. LPA1 receptor [Lpar1] (antagonist; pIC50 6.6-6.9; mouse; PMID 14500756)
3. LPA2 receptor [LPAR2] (antagonist; pKi 5.2; human; PMID 14500756)
4. LPA3 receptor [LPAR3] (antagonist, family selective; pKi 6.4; human; PMID 14500756)